cyanidin diglucoside biosynthesis (acyl-glucose dependent) (part 2 of 2)

Organisms with evidence: Agapanthus africanus, Delphinium grandiflorum, Dianthus caryophyllus
Source: PlantCyc 17.0

Reaction steps (part 2 of 2):
5. cyanidin-3-O-β-D-glucoside + 1-O-sinapoyl-β-D-glucose => cyanidin 3,5-di-O-β-D-glucoside + sinapate (EC 2.4.1.299; RXN-13967)
   enzyme: cyanidin 3-O-glucoside 5-O-glucosyltransferase (acyl-glucose dependent) [Dianthus caryophyllus], encoded by AA5GT; evidence: PMID 20971893, 22048706. Note: The activity of an anthocyanin 5-O-glucosyltransferase has been identified, purified and characterized from petals of Dianthus caryophyllus (carnation). Using degenerated primers based on peptide sequences from the purified anthocyanin 5-O-glucosyltransferase (AA5GT) the cDNA was obtained and recombinant expressed in Escherichia coli. The recombinant anthocyanin 5-O-glucosyltransferase (BGLUL) was shown to glucosylate anthocyanidin 3-O-glucoside such as cyanidin-3-O-β-D-glucoside, pelargonidin-3-O-β-D-glucoside and delphinidin-3-O-β-D-glucoside into cyanidin 3,5-di-O-β-D-glucoside, pelargonidin-3,5-di-O-β-D-glucoside and delphinidin 3,5-di-O-β-D-glucoside, respectively. The enzyme was able to utilize various acyl-glucose molecules, including benzoyl-glucose derivatives such as 1-O-vanilloyl-β-D-glucose and the hydroxycinnamoyl-glucose derivatives 1-O-feruloyl-β-D-glucose and 1-O-sinapoyl-β-D-glucose as glucose donors. The function as anthocyanin 5-O-glucosyltransferase has also been proven through introducing BGLUL via microprojectile bombardment into the petals of a mutant carnation unable to synthesize 5-O-anthocyanidins. After the BGLUL transfer the mutant carnation showed bright fluorescence which is the exclusive property only 5-O-anthocyanidins possess indicating the successful glucosylation at the 5-position. Interestingly, the anthocyanin 5-O-glucosyltransferase (BGLUL) specifically transfers glucose to the 5-position of the A-ring and to no other position of the anthocyanidins. The structural composition, i.e. conserved motifs and nucleophilic glutamic acid residues of the enzyme characterizes it as a GH1 (glycoside hydrolase) enzyme. However, the in vitro activity of BGLUL is clearly the transfer of a glucose from an acyl-glucose to the 5-O-position of an anthocyanidin 3-O-glucoside glucoside. The structure of the gene has been investigated in more detail showing that it consists of 12 exons and 11 introns. Although the enzyme acts as β-glucosidase only on acyl-glucose and cyanidin 3,5-di-O-β-D-glucoside yielding cyanidin-3-O-β-D-glucoside its relative activity in comparison to the glucosyltransferase activity is considerably lower (6%). It is proposed that the unusual properties of the enzyme have been arisen as an evolutionary adaption to the host plant. The BGLUL is probably localized in the vacuole as indicated by the putative vacuole transit peptide sequence found in the protein and also according to the appearance of the green fluorescent protein (GFP)-GULUL fusion construct in vacuoles of onion cells.
   enzyme: cyanidin 3-O-glucoside 5-O-glucosyltransferase (acyl-glucose dependent) [Dianthus caryophyllus], gene not recorded (protein anthocyanidin 3-O-glucoside 5-O-glucosyltransferase); evidence: PMID 20971893. Note: The activity of an anthocyanin 5-O-glucosyltransferase has been identified, purified and characterized from petals of Dianthus caryophyllus (carnation). The purified anthocyanin 5-O-glucosyltransferase (AA5GT) was shown to glucosylate anthocyanidin 3-O-glucoside such as cyanidin-3-O-β-D-glucoside, pelargonidin-3-O-β-D-glucoside and delphinidin-3-O-β-D-glucoside into cyanidin 3,5-di-O-β-D-glucoside, pelargonidin-3,5-di-O-β-D-glucoside and delphinidin 3,5-di-O-β-D-glucoside, respectively. The enzyme was able to utilize various acyl-glucose molecules, including benzoyl-glucose derivatives such as 1-O-vanilloyl-β-D-glucose and the hydroxycinnamoyl-glucose derivatives 1-O-feruloyl-β-D-glucose and 1-O-sinapoyl-β-D-glucose as glucose donors.
   follows step 7, 3
6. cyanidin-3-O-β-D-glucoside + 1-O-vanilloyl-β-D-glucose => cyanidin 3,5-di-O-β-D-glucoside + vanillate (EC 2.4.1.299; RXN-13970)
   enzyme: cyanidin 3-O-glucoside 5-O-glucosyltransferase (acyl-glucose dependent) [Dianthus caryophyllus], encoded by AA5GT; evidence: PMID 20971893, 22048706. Note: The activity of an anthocyanin 5-O-glucosyltransferase has been identified, purified and characterized from petals of Dianthus caryophyllus (carnation). Using degenerated primers based on peptide sequences from the purified anthocyanin 5-O-glucosyltransferase (AA5GT) the cDNA was obtained and recombinant expressed in Escherichia coli. The recombinant anthocyanin 5-O-glucosyltransferase (BGLUL) was shown to glucosylate anthocyanidin 3-O-glucoside such as cyanidin-3-O-β-D-glucoside, pelargonidin-3-O-β-D-glucoside and delphinidin-3-O-β-D-glucoside into cyanidin 3,5-di-O-β-D-glucoside, pelargonidin-3,5-di-O-β-D-glucoside and delphinidin 3,5-di-O-β-D-glucoside, respectively. The enzyme was able to utilize various acyl-glucose molecules, including benzoyl-glucose derivatives such as 1-O-vanilloyl-β-D-glucose and the hydroxycinnamoyl-glucose derivatives 1-O-feruloyl-β-D-glucose and 1-O-sinapoyl-β-D-glucose as glucose donors. The function as anthocyanin 5-O-glucosyltransferase has also been proven through introducing BGLUL via microprojectile bombardment into the petals of a mutant carnation unable to synthesize 5-O-anthocyanidins. After the BGLUL transfer the mutant carnation showed bright fluorescence which is the exclusive property only 5-O-anthocyanidins possess indicating the successful glucosylation at the 5-position. Interestingly, the anthocyanin 5-O-glucosyltransferase (BGLUL) specifically transfers glucose to the 5-position of the A-ring and to no other position of the anthocyanidins. The structural composition, i.e. conserved motifs and nucleophilic glutamic acid residues of the enzyme characterizes it as a GH1 (glycoside hydrolase) enzyme. However, the in vitro activity of BGLUL is clearly the transfer of a glucose from an acyl-glucose to the 5-O-position of an anthocyanidin 3-O-glucoside glucoside. The structure of the gene has been investigated in more detail showing that it consists of 12 exons and 11 introns. Although the enzyme acts as β-glucosidase only on acyl-glucose and cyanidin 3,5-di-O-β-D-glucoside yielding cyanidin-3-O-β-D-glucoside its relative activity in comparison to the glucosyltransferase activity is considerably lower (6%). It is proposed that the unusual properties of the enzyme have been arisen as an evolutionary adaption to the host plant. The BGLUL is probably localized in the vacuole as indicated by the putative vacuole transit peptide sequence found in the protein and also according to the appearance of the green fluorescent protein (GFP)-GULUL fusion construct in vacuoles of onion cells.
   enzyme: cyanidin 3-O-glucoside 5-O-glucosyltransferase (acyl-glucose dependent) [Dianthus caryophyllus], gene not recorded (protein anthocyanidin 3-O-glucoside 5-O-glucosyltransferase); evidence: PMID 20971893. Note: The activity of an anthocyanin 5-O-glucosyltransferase has been identified, purified and characterized from petals of Dianthus caryophyllus (carnation). The purified anthocyanin 5-O-glucosyltransferase (AA5GT) was shown to glucosylate anthocyanidin 3-O-glucoside such as cyanidin-3-O-β-D-glucoside, pelargonidin-3-O-β-D-glucoside and delphinidin-3-O-β-D-glucoside into cyanidin 3,5-di-O-β-D-glucoside, pelargonidin-3,5-di-O-β-D-glucoside and delphinidin 3,5-di-O-β-D-glucoside, respectively. The enzyme was able to utilize various acyl-glucose molecules, including benzoyl-glucose derivatives such as 1-O-vanilloyl-β-D-glucose and the hydroxycinnamoyl-glucose derivatives 1-O-feruloyl-β-D-glucose and 1-O-sinapoyl-β-D-glucose as glucose donors.
   follows step 7, 3
7. cyanidin 3,5-di-O-β-D-glucoside + H2O => cyanidin-3-O-β-D-glucoside + D-glucopyranose + H+ (EC 3.2.1; RXN-14436)
   enzyme: cyanidin 3,5-diglucoside glucosidase [Dianthus caryophyllus], encoded by AA5GT; evidence: PMID 20971893, 22048706. Note: The activity of an anthocyanin 5-O-glucosyltransferase has been identified, purified and characterized from petals of Dianthus caryophyllus (carnation). Using degenerated primers based on peptide sequences from the purified anthocyanin 5-O-glucosyltransferase (AA5GT) the cDNA was obtained and recombinant expressed in Escherichia coli. The recombinant anthocyanin 5-O-glucosyltransferase (BGLUL) was shown to glucosylate anthocyanidin 3-O-glucoside such as cyanidin-3-O-β-D-glucoside, pelargonidin-3-O-β-D-glucoside and delphinidin-3-O-β-D-glucoside into cyanidin 3,5-di-O-β-D-glucoside, pelargonidin-3,5-di-O-β-D-glucoside and delphinidin 3,5-di-O-β-D-glucoside, respectively. The enzyme was able to utilize various acyl-glucose molecules, including benzoyl-glucose derivatives such as 1-O-vanilloyl-β-D-glucose and the hydroxycinnamoyl-glucose derivatives 1-O-feruloyl-β-D-glucose and 1-O-sinapoyl-β-D-glucose as glucose donors. The function as anthocyanin 5-O-glucosyltransferase has also been proven through introducing BGLUL via microprojectile bombardment into the petals of a mutant carnation unable to synthesize 5-O-anthocyanidins. After the BGLUL transfer the mutant carnation showed bright fluorescence which is the exclusive property only 5-O-anthocyanidins possess indicating the successful glucosylation at the 5-position. Interestingly, the anthocyanin 5-O-glucosyltransferase (BGLUL) specifically transfers glucose to the 5-position of the A-ring and to no other position of the anthocyanidins. The structural composition, i.e. conserved motifs and nucleophilic glutamic acid residues of the enzyme characterizes it as a GH1 (glycoside hydrolase) enzyme. However, the in vitro activity of BGLUL is clearly the transfer of a glucose from an acyl-glucose to the 5-O-position of an anthocyanidin 3-O-glucoside glucoside. The structure of the gene has been investigated in more detail showing that it consists of 12 exons and 11 introns. Although the enzyme acts as β-glucosidase only on acyl-glucose and cyanidin 3,5-di-O-β-D-glucoside yielding cyanidin-3-O-β-D-glucoside its relative activity in comparison to the glucosyltransferase activity is considerably lower (6%). It is proposed that the unusual properties of the enzyme have been arisen as an evolutionary adaption to the host plant. The BGLUL is probably localized in the vacuole as indicated by the putative vacuole transit peptide sequence found in the protein and also according to the appearance of the green fluorescent protein (GFP)-GULUL fusion construct in vacuoles of onion cells.
   follows step 4, 5
8. cyanidin-3-O-β-D-glucoside + 1-O-feruloyl-β-D-glucose => cyanidin 3,7-di-O-β-D-glucoside + ferulate (EC 2.4.1.300; RXN-14446)
   enzyme: cyanidin 3-O-glucoside 7-O-glucosyltransferase (acyl-glucose dependent) [Agapanthus africanus], encoded by AA7GT; evidence: PMID 22673029. Note: Using degenerated primers based on peptide sequences from the purified Dianthus caryophyllus anthocyanidin 3-O-glucoside 5-O-glucosyltransferase (acyl-glucose dependent) the cDNA for an anthocyanin 7-O-glucosyltransferase was obtained from petals of Agapanthus africanus (lily of the Nile) and recombinant expressed in Escherichia coli. The Agapanthus AA7GT showed a high amino acid sequence similarity (58%) with the anthocyanidin 3-O-glucoside 7-O-glucosyltransferase (acyl-glucose dependent) isolated from Delphinium grandiflorum. The unpurified recombinant anthocyanin 7-O-glucosyltransferase (AA7GT) was shown to glucosylate anthocyanidin 3-O-glucoside such as cyanidin-3-O-β-D-glucoside, pelargonidin-3-O-β-D-glucoside and delphinidin-3-O-β-D-glucoside forming the corresponding cyanidin 3,7-di-O-β-D-glucoside, pelargonidin 3,7-di-O-β-D-glucoside and delphinidin 3,7-di O-β-D-glucoside. However, the enzyme cannot use anthocyanidin 3,5-diglucoside indicating the high specificity for anthocyanidin 3-O-monoglucoside and the 7-O-position of the A-ring. The enzyme was able to utilize various acyl-glucose molecules, including benzoyl-glucose derivatives such as 1-O-vanilloyl-β-D-glucose, 1-O-4-hydroxybenzoyl-β-D-glucose and 1-O-feruloyl-β-D-glucose as glucose donors. This is the first acyl-glucose dependent anthocyanidin 3-O-glucoside 7-O-glucosyltransferase described in a monocotyledonous plant. The anthocyanin 7-O-glucosyltransferase (AA7GT) specifically transfers glucose to the 7-position of the A-ring and to no other position of the anthocyanidins. The structural composition, i.e. conserved motifs and nucleophilic glutamic acid residues of the enzyme characterizes it as a GH1 (glycoside hydrolase) enzyme. However, the in vitro activity of AA7GT is the transfer of a glucose from an acyl-glucose donor to the 7-O-position of an anthocyanidin 3-O-glucoside. During flower development AA7GT is highly expressed in petals however later than other genes involved in anthocyanin biosynthesis. There was no expression been found in stems and peduncles of Agapanthus. The AA7GT is probably localized in the vacuole as indicated by the putative vacuole transit peptide sequence found in the protein. The high structural and functional similarity with the dicotyledonous AA7GT of Delphinium grandiflorum indicates that the acyl-glucose dependent anthocyanidin 3-O-glucosyltransferases of the GH (glycosyl hydrolase) 1 group may have been evolved before the divergence of monocots and dicots.
   follows step 3

Genes (2): AA7GT, AA5GT
